Oncogenic mechanisms of HPV in cervical cancer
Viral oncogenesis in cancer: from mechanisms to therapeutics. Qing Xiao, et al. Signal Transduct Target Ther. 2025;10(NA). PMC12066790, F6

Oncogenic mechanisms of HPV in cervical cancer. a Progression of CC caused by HPV. b HPV infection disrupts DNA damage response and induces R-loop formation, leading to instability in DNA repair genes. c HPV promotes telomerase reverse transcriptase (TERT) accumulation, resulting in telomere elongation. d HPV-encoded proteins drive malignancy by activating EGFR signaling, degrading cell cycle inhibitors, and pro-apoptotic proteins. e HPV facilitates immune escape by inhibiting the cGAS-STING pathway, reducing antigen presentation, and inducing cytokine release. f HPV increases ROS and COX-2 production, causing chronic inflammation and oxidative stress. g HPV-positive cells can release extracellular vesicles (EVs) that promote angiogenesis and malignant transformation of epithelial cells. h HPV proteins drive cervical cancer aerobic glycolysis via upregulating HIF-1α/MYC transcription and activating PKM. Red text: Components of HPV; Black text: Components and biological processes of the host cell; Direct oncogenesis: b–d; Indirect oncogenesis: e–h. This figure was created with BioRender.com

Possible Homo sapiens genes, matched automatically to the figure's text: ATR, EGFR, WAS, EGF, TERT, FADD, CCL21, CCL2, CGAS, CCL5, E2F4, FAS, MT-CO2, MYC, CTNNB1, HIF1A, LDHA
